Type: synthetic organic

Targets:
L-Tryptophan hydroxylase 1 [TPH1] (inhibitor, inhibition, selective; human; PMID 6457252)
L-Tryptophan hydroxylase 2 [TPH2] (inhibitor, inhibition, selective; human; PMID 6457252)

Ligand: 6-fluorotryptophan